Pathway figure: Representative ARG biosynthesis routes in prokaryotes
Paper: Metabolic engineering of microorganisms for the production of L-arginine and its derivatives. Jae Ho Shin, et al. Microb Cell Fact. 2014;13:166. PMC4258820, F1
Candidate Homo sapiens genes, from OCR of the figure and alias matching: AGA, PSC, CIT

Caption: Representative ARG biosynthesis routes in prokaryotes. (A) The linear pathway, (B) the recycling pathway and (C) the newly discovered pathway for the ARG biosynthesis are shown. Dashed line indicates feedback inhibition by ARG on the first (NAGS) (A) and second (NAKG) (B) committed steps in the pathways. Blue arrows indicate argE used in the linear pathway (A). Orange arrows indicate argJ used in the recycling pathway (B). Green arrow indicates argF’ used in the newly found pathway (C). ARG catabolic pathways are also shown. Ac-GLU, N-acetylglutamate; Ac-GLU-P, N-acetylglutamyl-5-phosphate; Ac-GLU-SA, N-acetylglutmate-5-semialdehyde; ARG-Suc, L-argininosuccinate; GLU-SA, L-glutamate-5-semialdehyde; P5C, 1-pyrroline-5-carboxylate. The asterisk indicates putative NAGS that has not been characterized in many organisms.
